MNXR116536: RXN-10832.c

Reaction: an aminated amino group donor + Deamino-alpha-keto-demethylphosphinothricin = Demethylphosphinothricin + a deaminated amine donor
Not balanced or not checked.
EC numbers: 2.6.1; 2.6.1.-

The same reaction in each source database:
- MetaCyc RXN-10832: deamino alpha-keto demethylphosphinothricin + an aminated amino group donor <=> demethyl-L-phosphinothricin + a deaminated amino group donor
- ModelSEED rxn21145 (RXN-10832.c): 4-(Hydroxyphosphinyl)-2-oxobutyric acid + Aminated-Amine-Donors = Demethylphosphinothricin + Deaminated-Amine-Donors
